MPP3 (membrane protein, palmitoylated 3 (MAGUK p55 subfamily member 3))
Signalling relations curated in SPIKE. Organism: Homo sapiens.

Interacts with: PLK2 (IP) [PMID 16169070]; TRIM41 (IP) [PMID 16169070]; IDUA (IP) [PMID 16169070]; MCM2 (IP) [PMID 16169070]; RPS2 (IP) [PMID 16169070]; KBTBD4 (IP) [PMID 16169070]; HAP1 (IP) [PMID 16169070, 16713569]; NOA1 (Y2H) [PMID 16169070, 17145710]; MDH1 (IP) [PMID 16169070]; SCN2A (IP) [PMID 16169070]; SF3B3 (IP) [PMID 16169070]; QTGAL (IP) [PMID 16169070]; RAB31 (IP) [PMID 16169070]; GNG7 (IP) [PMID 16169070]; CRABP1 (IP) [PMID 16169070]; INSM1 (IP) [PMID 16169070]; MORN2 (Y2H) [PMID 16169070, 17145710]